Th22 Cell
Rostock disease maps (immune cells, liver, lysosome). Organism: Homo sapiens.

Reactions and influences:
1. IL6 [DC / NKT / macrophage / CD4+ T cell] => IL6 (transport)
2. IL6 + IL6R [Th22 cell] => IL6R:IL6 {active} [Th22 cell] (association; PMID 28069291, 23325835, 33622250)
3. IL6 activates th17 response [Th17 cell]
4. IL6R:IL6 {active} [Th22 cell] activates th22 il6r signaling via jak-stat [Th22 cell] (PMID 31588227)
5. STAT3 [Th22 cell] => STAT3 {phosphorylated} [Th22 cell] (catalysed by th22 il6r signaling via jak-stat [Th22 cell]; PMID 33407883, 11035029)
6. STAT3 {phosphorylated} [Th22 cell] activates th22 signaling [Th22 cell]
7. IL22 mRNA [Th22 cell nucleus] => IL22 (translation; catalysed by th22 signaling [Th22 cell], AHR; PMID 33407883, 29910812)
8. AHR mRNA [Th22 cell nucleus] => AHR (translation; catalysed by tnfr:tnf (TNFRSF1A:TNF) [Th22 cell], th22 signaling [Th22 cell]; PMID 33622250)
9. IL22 => IL22 (transport; PMID 33407883)
10. IL22 activates tissue regeneration (PMID 23530726)
11. IL22 inhibits apoptosis (PMID 25793261)
12. Th22 response (IL22:AHR) {family} [Th22 cell] activates th22 response [Th22 cell]
13. IL22 gene [Th22 cell nucleus] => IL22 mRNA [Th22 cell nucleus] (transcription)
14. AHR gene [Th22 cell nucleus] => AHR mRNA [Th22 cell nucleus] (transcription; Patients with IBD exhibit significantly higher IL-22 and AhR expression as compared to healthy individuals)
15. TGFB1 [DC / NKT / macrophage / CD4+ T cell] => TGFB1 (transport)
16. TGFB1 activates th17 response [Th17 cell]
17. TGFB1 inhibits th22 signaling [Th22 cell]
18. TNF [DC / NKT / macrophage / CD4+ T cell] + TNFRSF1A [Th22 cell] => tnfr:tnf (TNFRSF1A:TNF) [Th22 cell] (association; PMID 33622250)

Genes: IL22, AHR, IL6R, IL6, TNFRSF1A, TNF, STAT3, TGFB1

Outcomes and processes: tissue regeneration, apoptosis, th17 response, th22 signaling, th22 response, th22 il6r signaling via jak-stat